Organism: Homo sapiens

Complexes listed under this subunit:
CBL, [this subunit] [PDB; PDB:4a49]
[this subunit], RLIM [PDB; PDB:6w7z]
CNOT4, [this subunit] [PDB; PDB:1ur6]
[this subunit] x4, MUL1 x4 [PDB; PDB:6m2c]
[this subunit], RNF125 [PDB; PDB:8gcb, PDB:8gbq]
CBL, ZAP70, [this subunit] [PDB; PDB:4a4b, PDB:4a4c]
J3QTR3 x2, [this subunit] x2, RNF38 x2 [PDB; PDB:9q8y]
[this subunit], RNF25 [PDB; PDB:5d1l, PDB:5d1m, PDB:5d1k]
[this subunit] x4 [PDB; PDB:8vk8, PDB:8vk9, PDB:8jwu, PDB:2clw]

Subunit: UBE2D2